Wingless and integration site growth factor (WNT)-induced epidermal growth factor receptor (EGFR) transactivation
Autocrine WNT signaling contributes to breast cancer cell proliferation via the canonical WNT pathway and EGFR transactivation. Thomas Schlange, et al. Breast Cancer Res. 2007;9(5):R63-R63. PMC2242658, F8

Schematic representation of wingless and integration site growth factor (WNT)-induced epidermal growth factor receptor (EGFR) transactivation. Our results show that Wnt1 induces a signaling cascade that links the activation of EGFR in a manner dependent on Dishevelled, SRC, metalloprotease, and EGF-like ligand to the sFRP1-sensitive activation of Frizzled receptors. The activation of EGFR, which may occur via phosphorylation of Y845, an SRC phosphorylation site, triggers activation of the extracellular signal-regulated kinase 1/2 (ERK1/2) pathway. Together with the canonical WNT/β-catenin pathway and its target genes, including c-Myc, the ERK1/2 pathway promotes proliferation and survival of breast cancer cells. Furthermore, activation of the ERK1/2 signaling by Wnt1 may contribute to the development of anti-estrogen resistance. DVL, Dishevelled; EGF, epidermal growth factor; ER, estrogen receptor; sFRP1, secreted Frizzled-related protein 1.

Candidate Homo sapiens genes, from OCR of the figure and alias matching: SFRP1, WNT1, EGFR, SRC, CTNNB1
